retinal bipolar neuron differentiation enabled by vsx1 Drer
GO-CAM causal activity model. Organism: Danio rerio.
Gene products: vsx1, vsx2

Activities:
1. activity of vsx1 [genetic interaction: PMID 37227126]
   is causally upstream of or within retinal bipolar neuron differentiation [genetic interaction: PMID 37227126]
2. activity of vsx2 [genetic interaction: PMID 37227126]
   is causally upstream of or within retinal bipolar neuron differentiation [genetic interaction: PMID 37227126]